The Cyclic Lipopeptide Surfactin (Surfactin) Family (TC 1.D.11)

Transporter Classification Database family. Class 1: Channels/Pores; subclass 1.D: Non-Ribosomally Synthesized Channels.

Iturins belong to a family of lipopeptides extracted from the culture media of Bacillus subtilis. These amphiphilic compounds are characterized by a peptide ring of seven amino acid residues including an invariable D-Tyr2, with the constant chiral sequence LDDLLDL closed by a C14-C17 aliphatic beta-amino acid (Maget-Dana and Peypoux 1994). They exhibit strong antifungal activities against a wide variety of pathogenic yeasts and fungi but their antibacterial activities are restricted to some bacteria such as Micrococcus luteus. The biological activity of the iturin lipopeptides is modulated by the primary structure of the peptide cycle as illustrated by the methylation of the D-Tyr2 residue which dramatically decreases the activity or by the inversion of the two adjacent Ser6-Asn7 residues which makes mycosubtilin more active than iturin A. The antifungal activity is related to the interaction of the iturin lipopeptides with the cytoplasmic membrane of target cells, the K+ permeability of which is greatly increased. The ability of iturin compounds to increase the membrane cell permeability is due to the formation of ion-conducting pores, the characteristics of which depend both on the lipid composition of the membrane and on the structure of the peptide cycle. From monolayer experiments it has been suggested that these ionic pores are the consequence of the presence of aggregates in the phospholipid membrane. When active, iturins interact strongly with sterols, forming lipopeptide/cholesterol complexes. Therefore, the biologically efficient structure might be a ternary structure: iturin/phospholipid/sterol (Maget-Dana and Peypoux 1994).

Surfactin is an acidic lipopeptide produced by Bacillus subtilis strains. At high concentrations (above its critical micellar concentration (CMC) of 9 μM) it is a biosurfactant. It is also an antibacterial, antiviral, antitumor agent that lyses erythrocytes and inhibits formation of fibrin clots. At low concentrations (below its CMC) it forms pores in membranes (Carrillo et al., 2003), allowing leakage of carboxyfluorescein from unilamellar vesicles. Its activity is dependent on the lipid composition of the vesicles. It interacts with the phospholipid acyl chains. Crude lipopeptide mixtures from Bacillus subtilis inhibit Aeromonas veronii growth and biofilm formation (Li et al. 2024).

Surfactin is a cyclic lactone peptide of 7 aas. The structure is provided in Carrillo et al. (2003). It is made by surfactin synthetase (BAA02523), a 3072 aa, multidomain protein in which each domain catalyzes the addition of a different D- or L-amino acid to the growing chain.

Bacillus subtilis and other Bacilllus species make a large number of non-ribosomally synthesized (lipo)peptides related to surfactin. These include plipistatin A1 and B1, inhibitors of phospholipase A2, bacillomycins D and L, which inhibit growth of the aflatoxin-producing fungus Aspergillus flavus as well as other fungi and bacteria, Iturin A, which has been shown to inhibit fungal and bacterial growth by forming membrane pores that cause K+ permeability (Thaniyavarn et al. 2003), and Mycosubtilin, which resembles iturin A (Moyne et al. 2004). Intergenic module repoacements have occurred between the varous lipopeptide synthetases (Thaniyavarn et al. 2003).

Bacillomycin L, a natural iturinic lipopeptide produced by Bacillus amyloliquefaciens, is characterized by strong antifungal activities against a variety of agronomically important filamentous fungi including Rhizoctonia solani Kühn. The permeabilization of R. solani hyphae by bacillomycin L was investigated and compared with that by amphotericin B, a polyene antibiotic which is thought to act primarily through membrane disruption (Zhang et al. 2013). The results derived from electron microscopy, various fluorescent techniques and gel retardation experiments revealed that the antifungal activity of bacillomycin L may not be solely a consequence of fungal membrane permeabilization, but related to the interaction of it with intracellular targets.

A mixed population of native fengycins (FEs) forms micelles which solubilize individual FEs such as agrastatin 1 (AS1) that are otherwise rather insoluble. Fluorescence lifetime-based calcein efflux measurements and cryo transmission electron microscopy show that these FEs exhibit membrane permeabilization (Patel et al. 2011). B. velezensis produces several secondary metabolites including surfactins, iturins, and fengycins. Oxydifficidin was the most active against E. amylovora S435, the causitive agent of fire blight. Pseudomonas poae FL10F produces an active extracellular compound against E. amylovora S435 that can be attributed to a cyclic lipopeptide belonging to the viscosin subfamily (massetolide E, F, L, or viscosin) (Dagher et al. 2021). homologues of these compounds found in B. velezensis include: difficidin, macrolactin, bacillaene, bacillibactin and bacilysis. Those found in P. poae include: pyochelin, bananamide 1, safracins A and B and pyoverdin (Dagher et al. 2021).

The transport reaction catalyzed by surfactin and other similar lipopeptides is:

small molecules (in) small molecules (out)